Text mining of the figure suggests these Homo sapiens genes: GRB2, CRK, FYN, SRC, MOS, VRK2, BAD, EIF4E, MYC, ELK1, NFATC1, SRF
Text mining of the figure suggests these Mus musculus genes: Grb2, Crk, Fyn, Src, Mos, Vrk2, Bad, Eif4e, H3, Myc, Nfatc1, Atf1, Srf

Caption: Enrichment of hyper- and hypophosphorylated peptides in the ERK/MAPK signaling pathway in the phosphoproteome of murine liver on treatment with high-fat versus low-fat diet. Proteins with phosphopeptide ratios ≤0.75 or ≥1.33 were marked in gray. The ERK/MAPK pathway includes the apoptosis initiating BAD protein (D). Enrichment analysis and visualization were performed with Ingenuity Pathway Analysis (IPA).
Paper: Protein Sets Define Disease States and Predict In Vivo Effects of Drug Treatment. David Meierhofer, et al. Mol Cell Proteomics. 2013 Jul;12(7):1965-1979. PMC3708179, F8
Pathway figure: Enrichment of hyper- and hypophosphorylated peptides in the ERK/MAPK signaling pathway in the phosphoproteome of murine liver on treatment with high-fat versus low-fat diet
